menaquinol-4 biosynthesis II

3 reactions in ModelSEED biochemistry, ordered through shared intermediates.

1. NADH dehydrogenase (quinone) (rxn20262): NADH + H+ + Menadione <=> NAD + Menadiol. EC 1.6.99.5
2. unnamed reaction (rxn46302): Geranylgeranyl diphosphate + Menadiol => PPi + MKH2-4. EC 2.5.1.M22
3. unnamed reaction (rxn41265): Phytol + Menadione => H2O + Vitamin K1

Classes: Menaquinol Biosynthesis; Quinol and Quinone Biosynthesis; Cofactor, Prosthetic Group, Electron Carrier, and Vitamin Biosynthesis